(-)-endo-fenchol dehydrogenase
EC 1.1.1.322
Class: Oxidoreductases > Acting on the CH-OH group of donors > With NAD+ or NADP+ as acceptor
Systematic name: (-)-endo-fenchol:NAD(P)+ oxidoreductase
Also called: l-endo-fenchol dehydrogenase; FDH

[Reaction]
- (-)-endo-fenchol + NAD(P)+ = (+)-fenchone + NAD(P)H + H+

[Reactions in KEGG]
- (-)-endo-Fenchol + NAD+ <=> (1S,4R)-(+)-Fenchone + NADH + H+ (R09984)
- (-)-endo-Fenchol + NADP+ <=> (1S,4R)-(+)-Fenchone + NADPH + H+ (R09985)

[Substrates]
- (-)-endo-fenchol; NAD+; NADP+

[Products]
- (+)-fenchone; NADH; NADPH; H+

[Comment]
- Isolated from the plant Foeniculum vulgare (fennel). NADH is slightly preferred to NADPH.

[History]
- EC 1.1.1.322 created 2012

[References]
- Croteau R and Felton NM. Substrate specificity of monoterpenol dehydrogenases from Foeniculum vulgare and Tanacetum vulgare. Phytochemistry 19:1343-1347 (1980)
